2-Amino-5-phosphonovalerate
Rattus norvegicus, Comparative Toxicogenomics Database, MeSH D015763

2-Amino-5-phosphonovalerate results in decreased expression of protein:
- Bdnf, Ntrk2 (PMID 28167133)

2-Amino-5-phosphonovalerate results in decreased phosphorylation of protein:
- Creb1 (PMID 28167133)

Interactions in context:
- [N-Methyl-3,4-methylenedioxyamphetamine co-treated with arachidonylcyclopropylamide co-treated with 2-Amino-5-phosphonovalerate] results in decreased expression of BDNF protein (PMID 28167133)
- [N-Methyl-3,4-methylenedioxyamphetamine co-treated with arachidonylcyclopropylamide co-treated with 2-Amino-5-phosphonovalerate] results in decreased phosphorylation of CREB1 protein (PMID 28167133)
- 2-Amino-5-phosphonovalerate inhibits the reaction [O,O-diethyl O-3,5,6-trichloro-2-pyridyl phosphate results in increased phosphorylation of MAPK1 protein] (PMID 35137321)
- 2-Amino-5-phosphonovalerate inhibits the reaction [O,O-diethyl O-3,5,6-trichloro-2-pyridyl phosphate results in increased phosphorylation of MAPK3 protein] (PMID 35137321)
- [N-Methyl-3,4-methylenedioxyamphetamine co-treated with arachidonylcyclopropylamide co-treated with 2-Amino-5-phosphonovalerate] results in decreased expression of NTRK2 protein (PMID 28167133)

Effects on cell and tissue processes:
- 2-(2-amino-3-methoxyphenyl)-4H-1-benzopyran-4-one inhibits the reaction [Chlordan inhibits the reaction [[[2-Amino-5-phosphonovalerate co-treated with Picrotoxin] affects response to electrical stimulus] which results in decreased AMPA selective glutamate receptor signaling pathway]], in Hippocampus (PMID 35137321)
- [[2-Amino-5-phosphonovalerate co-treated with Picrotoxin] affects response to electrical stimulus] which results in decreased AMPA selective glutamate receptor signaling pathway, in Hippocampus (PMID 35137321)
- Atropine inhibits the reaction [[[2-Amino-5-phosphonovalerate co-treated with Picrotoxin] affects response to electrical stimulus] which results in decreased AMPA selective glutamate receptor signaling pathway], in Hippocampus (PMID 35137321)
- Chlordan inhibits the reaction [[[2-Amino-5-phosphonovalerate co-treated with Picrotoxin] affects response to electrical stimulus] which results in decreased AMPA selective glutamate receptor signaling pathway], in Hippocampus (PMID 35137321)
- O,O-diethyl O-3,5,6-trichloro-2-pyridyl phosphate inhibits the reaction [[[2-Amino-5-phosphonovalerate co-treated with Picrotoxin] affects response to electrical stimulus] which results in decreased AMPA selective glutamate receptor signaling pathway], in Hippocampus (PMID 35137321)
- 2-Amino-5-phosphonovalerate inhibits the reaction [Rhodopsin results in increased evoked excitatory postsynaptic potential], in Dorsal Raphe Nucleus, Serotonergic Neurons (PMID 27114535)
- 2-Amino-5-phosphonovalerate inhibits the reaction [Rhodopsin results in increased evoked excitatory postsynaptic potential], in Dorsal Raphe Nucleus, GABAergic Neurons (PMID 27114535)
- 2-Amino-5-phosphonovalerate inhibits the reaction [[[Rhodopsin results in increased positive regulation of NMDA glutamate receptor activity] which results in increased positive regulation of cation transmembrane transport] which results in increased export across plasma membrane], in Dorsal Raphe Nucleus, Serotonergic Neurons (PMID 27114535)
- 2-Amino-5-phosphonovalerate affects membrane depolarization, in Brain, Neurons (PMID 28713246)
- [[2-Amino-5-phosphonovalerate co-treated with Picrotoxin] affects response to electrical stimulus] which results in increased negative regulation of excitatory postsynaptic potential, in Hippocampus (PMID 35137321)
- Chlordan inhibits the reaction [[[2-Amino-5-phosphonovalerate co-treated with Picrotoxin] affects response to electrical stimulus] which results in increased negative regulation of excitatory postsynaptic potential], in Hippocampus (PMID 35137321)
- O,O-diethyl O-3,5,6-trichloro-2-pyridyl phosphate inhibits the reaction [[[2-Amino-5-phosphonovalerate co-treated with Picrotoxin] affects response to electrical stimulus] which results in increased negative regulation of excitatory postsynaptic potential], in Hippocampus (PMID 35137321)
- 2-Amino-5-phosphonovalerate results in decreased NMDA selective glutamate receptor signaling pathway, in Dorsal Raphe Nucleus (PMID 27114535)
- 2-Amino-5-phosphonovalerate results in decreased NMDA selective glutamate receptor signaling pathway, in Hippocampus (PMID 35137321)
- 2-Amino-5-phosphonovalerate inhibits the reaction [[Rhodopsin results in increased positive regulation of NMDA glutamate receptor activity] which results in increased positive regulation of cation transmembrane transport], in Dorsal Raphe Nucleus, Serotonergic Neurons (PMID 27114535)
- 2-Amino-5-phosphonovalerate inhibits the reaction [Glutamic Acid results in increased positive regulation of glutamate receptor signaling pathway], in Cerebral Cortex, Cell Membrane (PMID 30769291)
- 2-Amino-5-phosphonovalerate inhibits the reaction [Rhodopsin results in increased positive regulation of inhibitory postsynaptic potential], in Dorsal Raphe Nucleus, Serotonergic Neurons (PMID 27114535)
- [[2-Amino-5-phosphonovalerate co-treated with Picrotoxin] affects response to electrical stimulus] which results in increased positive regulation of long-term synaptic depression, in Hippocampus (PMID 35137321)
- Chlordan inhibits the reaction [[[2-Amino-5-phosphonovalerate co-treated with Picrotoxin] affects response to electrical stimulus] which results in increased positive regulation of long-term synaptic depression], in Hippocampus (PMID 35137321)
- O,O-diethyl O-3,5,6-trichloro-2-pyridyl phosphate inhibits the reaction [[[2-Amino-5-phosphonovalerate co-treated with Picrotoxin] affects response to electrical stimulus] which results in increased positive regulation of long-term synaptic depression], in Hippocampus (PMID 35137321)
- 2-Amino-5-phosphonovalerate inhibits the reaction [Rhodopsin results in increased positive regulation of NMDA glutamate receptor activity], in Dorsal Raphe Nucleus (PMID 27114535)
- 2-(2-amino-3-methoxyphenyl)-4H-1-benzopyran-4-one inhibits the reaction [Chlordan inhibits the reaction [[2-Amino-5-phosphonovalerate co-treated with Picrotoxin] affects response to electrical stimulus]], in Hippocampus (PMID 35137321)
- [2-Amino-5-phosphonovalerate co-treated with Picrotoxin] affects response to electrical stimulus, in Hippocampus (PMID 35137321)
- Atropine inhibits the reaction [[2-Amino-5-phosphonovalerate co-treated with Picrotoxin] affects response to electrical stimulus], in Hippocampus (PMID 35137321)
- Chlordan inhibits the reaction [[2-Amino-5-phosphonovalerate co-treated with Picrotoxin] affects response to electrical stimulus], in Hippocampus (PMID 35137321)
- O,O-diethyl O-3,5,6-trichloro-2-pyridyl phosphate inhibits the reaction [[2-Amino-5-phosphonovalerate co-treated with Picrotoxin] affects response to electrical stimulus], in Hippocampus (PMID 35137321)
- [6-Cyano-7-nitroquinoxaline-2,3-dione co-treated with 2-Amino-5-phosphonovalerate] inhibits the reaction [Glutamic Acid results in increased synaptic transmission, glutamatergic], in Spinal Cord, Neurons, Cells, Cultured (PMID 39608576)
- [6-Cyano-7-nitroquinoxaline-2,3-dione co-treated with 2-Amino-5-phosphonovalerate] inhibits the reaction [sodium cyanate results in increased synaptic transmission, glutamatergic], in Spinal Cord, Neurons, Cells, Cultured (PMID 39608576)
- [Tetrodotoxin co-treated with 2-Amino-5-phosphonovalerate] inhibits the reaction [sodium cyanate results in increased synaptic transmission, glutamatergic], in Spinal Cord, Neurons, Cells, Cultured (PMID 39608576)
- 2-Amino-5-phosphonovalerate affects transmission of nerve impulse, in Central Amygdaloid Nucleus (PMID 28167133)
- [N-Methyl-3,4-methylenedioxyamphetamine co-treated with arachidonylcyclopropylamide co-treated with 2-Amino-5-phosphonovalerate] affects transmission of nerve impulse, in Central Amygdaloid Nucleus (PMID 28167133)
